Regulon: NtrC regulon
Species: Azorhizobium caulinodans ORS 571
Database: RegPrecise 3
Biological process: Nitrogen assimilation
Effector: Phosphorylated NtrB, signal histidine kinase
Regulator family: Fis
Regulator locus tag: AZC_3086
Regulog: NtrC - Rhizobiales
Regulator type: Transcription factor
Regulation mode: activator (repressor)
Size: 27 genes in 6 operons
Method: comparative genomics reconstruction; positions are relative to the first gene's start codon

Regulated operons:
Operon dppA-dppB-dppC-dppDE
  Site: TGCTCAATTTTTAATCT at -159 (score 4.8)
  dppA (AZC_1511): Dipeptide ABC transporter, substrate-binding component
  dppB (AZC_1512): Dipeptide ABC transporter, permease component 1
  dppC (AZC_1513): Dipeptide ABC transporter, permease component 2
  dppDE (AZC_1514): Dipeptide ABC transporter, ATP-binding component
Operon nrtA-nrtB-nrtC-hmp-nasB-nirA-nasB2-nasA
  Site: TGCTCATTTTTTGATCT at -242 (score 4.6)
  nrtA (AZC_0686): Nitrate ABC transporter, substrate-binding component
  nrtB (AZC_0685): Nitrate ABC transporter, permease component
  nrtC (AZC_0684): Nitrate ABC transporter, ATP-binding component
  hmp (AZC_0683): Nitric oxide dioxygenase
  nasB (AZC_0682): Assimilatory nitrate reductase, small subunit (EC:1.7.99.4)
  nirA (AZC_0681): Ferredoxin--nitrite reductase (EC 1.7.7.1)
  nasB2 (AZC_0680): Assimilatory nitrate reductase, large subunit (EC:1.7.99.4)
  nasA (AZC_0679): Assimilatory nitrate reductase, large subunit (EC:1.7.99.4)
Operon glnB-glnA
  Site: CGCATACTATTTAGGCA at -134 (score 4.4)
  glnB (AZC_1602): Nitrogen regulatory protein P-II
  glnA (AZC_1601): Glutamine synthetase type I (EC 6.3.1.2)
Operon urtA-urtB-urtC-urtD
  Site: TGCCTAAATTATAGTCA at -179 (score 4.6)
  urtA (AZC_1758): Urea ABC transporter, substrate-binding component
  urtB (AZC_1759): Urea ABC transporter, permease component 1
  urtC (AZC_1760): Urea ABC transporter, permease component 2
  urtD (AZC_1761): Urea ABC transporter, ATP-binding component 1
Operon uctA-uctB-uctC-uahC-uahB-uahA-atzF2
  Site: TGGCTAAAATTTAGACA at -230 (score 3.8)
  uctA (AZC_4397): Urea carboxylase-related ABC transporter, substrate-binding component
  uctB (AZC_4398): Urea carboxylase-related ABC transporter, permease component
  uctC (AZC_4399): Urea carboxylase-related ABC transporter, ATP-binding component
  uahC (AZC_4400): Urea carboxylase-related aminomethyltransferase (EC 2.1.2.10)
  uahB (AZC_4401): Urea carboxylase-related aminomethyltransferase (EC 2.1.2.10)
  uahA (AZC_4402): Urea carboxylase (EC 6.3.4.6)
  atzF2 (AZC_4403): Allophanate hydrolase (EC 3.5.1.54)
Operon glnK-amtB
  Site: CGCCTATTTTTAAGGCA at -241 (score 4)
  glnK (AZC_4227): Nitrogen regulatory protein P-II
  amtB (AZC_4226): Ammonium transporter
